MNXR105599: Amino Acid-Polyamine-Organocation (APC)

Reaction: L-asparagine [side 1] + L-homoserine [side 2] = L-asparagine [side 2] + L-homoserine [side 1]
Mass and charge balanced. Transport between compartments.
Compounds:
- L-asparagine (MNXM1107821; chebi:58048), C4H8N2O3, charge 0, SMILES NC(=O)C[C@H]([NH3+])C(=O)[O-]
- L-homoserine (MNXM353; chebi:57476), C4H9NO3, charge 0, SMILES [NH3+][C@@H](CCO)C(=O)[O-]
EC numbers: 2.A.3.8.1

The same reaction in each source database:
- BiGG r1655 (Amino Acid-Polyamine-Organocation (APC)): L-Asparagine [cytosol] + L-Homoserine [extracellular] = L-Homoserine [cytosol] + L-Asparagine [extracellular]
- VMH r1655: L-asparagine [extracellular] + L-homoserine [cytosol] => L-asparagine [cytosol] + L-homoserine [extracellular]
